MEF2BNB-MEF2B: innate immunity interactions
Curated in InnateDB. Organism: Homo sapiens.

MEF2BNB-MEF2B interacts with TEX11 (physical association). pull down, T cell, embryonic kidney cell line, PMID 16189514